Type: protein
Organism: Homo sapiens

Targets:
[this protein] up-regulates Excitatory_synaptic_transmission (phenotype) (indirect). PMID 24564659
[this protein] up-regulates the quantity of D-serine (small molecule) by relocalization. PMID 12393813
[this protein] up-regulates the quantity of calcium(2+) (small molecule) by relocalization. PMID 29953871

Regulator: GRIK2
Identifier: Q13002
Protein name: Glutamate receptor ionotropic, kainate 2